MNXR179979: 4-Hydroxyphenylacetate:CoA ligase (AMP-forming)

Reaction: diphosphate + ADP + AMP + 4-hydroxyphenylacetyl-CoA = ATP + CoA + 4-hydroxyphenylacetate
Not balanced or not checked.
Compounds:
- diphosphate (MNXM11; chebi:33019), HO7P2, charge -3, SMILES [H]OP(=O)([O-])OP(=O)([O-])[O-]
- ADP (MNXM40333; chebi:456216), C10H12N5O10P2, charge -3, SMILES NC1=NC=NC2=C1N=CN2[C@@H]1O[C@H](COP(=O)([O-])OP(=O)([O-])[O-])[C@@H](O)[C@H]1O
- AMP (MNXM728294; chebi:456215), C10H12N5O7P, charge -2, SMILES NC1=NC=NC2=C1N=CN2[C@@H]1O[C@H](COP(=O)([O-])[O-])[C@@H](O)[C@H]1O
- 4-hydroxyphenylacetyl-CoA (MNXM735077; chebi:189557), C29H38N7O18P3S, charge -4, SMILES CC(C)(COP(=O)([O-])OP(=O)([O-])OC[C@H]1O[C@@H](N2C=NC3=C2N=CN=C3N)[C@H](O)[C@@H]1OP(=O)([O-])[O-])[C@@H](O)C(=O)NCCC(=O)NCCSC(=O)CC1=CC=C(O)C=C1
- ATP (MNXM3; chebi:30616), C10H12N5O13P3, charge -4, SMILES NC1=NC=NC2=C1N=CN2[C@@H]1O[C@H](COP(=O)([O-])OP(=O)([O-])OP(=O)([O-])[O-])[C@@H](O)[C@H]1O
- CoA (MNXM727276; chebi:57287), C21H32N7O16P3S, charge -4, SMILES CC(C)(COP(=O)([O-])OP(=O)([O-])OC[C@H]1O[C@@H](N2C=NC3=C2N=CN=C3N)[C@H](O)[C@@H]1OP(=O)([O-])[O-])[C@@H](O)C(=O)NCCC(=O)NCCS
- 4-hydroxyphenylacetate (MNXM735208; chebi:48999), C8H7O3, charge -1, SMILES O=C([O-])CC1=CC=C(O)C=C1
EC numbers: 6.2.1.-

The same reaction in each source database:
- ModelSEED rxn31666 (4-Hydroxyphenylacetate:CoA ligase (AMP-forming); R02699_c): ATP + CoA + 4-Hydroxyphenylacetate = ADP + PPi + AMP + 4-Hydroxyphenylacetyl-CoA
